Left side:
- D-mannobiose [mannobiose]: CHEBI:25164; formula C12H22O11, charge 0; SMILES OC[C@H]1O[C@@H](O[C@H]2[C@H](O)[C@H](O)C(O)O[C@@H]2CO)[C@@H](O)[C@@H](O)[C@@H]1O
Right side:
- beta-D-mannosyl-(1->4)-D-glucose [β-D-Manp-(1→4)-D-Glcp]: CHEBI:64351; formula C12H22O11, charge 0; SMILES OC[C@H]1O[C@@H](O[C@H]2[C@H](O)[C@@H](O)C(O)O[C@@H]2CO)[C@@H](O)[C@@H](O)[C@@H]1O
Reaction SMILES (left to right): OC[C@H]1O[C@@H](O[C@H]2[C@H](O)[C@H](O)C(O)O[C@@H]2CO)[C@@H](O)[C@@H](O)[C@@H]1O>>OC[C@H]1O[C@@H](O[C@H]2[C@H](O)[C@@H](O)C(O)O[C@@H]2CO)[C@@H](O)[C@@H](O)[C@@H]1O
Status: approved, chemically balanced.

Enzymes curated in Swiss-Prot (2 proteins, 2 organisms):
- Bacteroides fragilis (strain ATCC 25285 / DSM 2151 / CCUG 4856 / JCM 11019 / LMG 10263 / NCTC 9343 / Onslow / VPI 2553 / EN-2): bfce, Cellobiose 2-epimerase (Q5LH66; experimental; PMID:21539815)
- Rhodothermus marinus (Rhodothermus obamensis): ce, Cellobiose 2-epimerase (F8WRK9; experimental; PMID:22056431)

Literature: PMID:19202279, PMID:21539815

These participants make up RHEA:84991: D-mannobiose = beta-D-mannosyl-(1->4)-D-glucose
Cross-references: KEGG R10810; MetaCyc RXN-15344
